Random Forest Analysis of Untargeted Metabolomics Data Suggests Increased Use of Omega Fatty Acid Oxidation Pathway in Drosophila Melanogaster Larvae Fed a Medium Chain Fatty Acid Rich High-Fat Diet
Random Forest Analysis of Untargeted Metabolomics Data Suggests Increased Use of Omega Fatty Acid Oxidation Pathway in Drosophila Melanogaster Larvae Fed a Medium Chain Fatty Acid Rich High-Fat Diet. Vishal H. Oza, et al. Metabolites. 2019 Jan;9(1):5. PMC6359074, F5

Elevation of omega fatty acid oxidation pathway and tricarboxylic acid cycle in flies fed with high-fat diet: omega fatty acid oxidation is an alternative pathway for fatty acid oxidation, which is increased in flies on HFD while there is no upregulation of more common beta fatty acid oxidation pathway.
